MNXR122937: reaction in the MetaNetX namespace

Reaction: 2 D-phenylalanyl-L-prolyl-L-valyl-L-ornithyl-L-leucyl-[NRPS-pcp] (MNXM11727) = 2 a gramicidin-S synthetase (MNXM147979) + 4 H(+) (MNXM1) + gramicidin S (MNXM98438)
Mass and charge balanced.

The same reaction in each source database:
- MetaCyc RXN-9678: 2 D-phenylalanyl-L-prolyl-L-valyl-L-ornithyl-L-leucyl-[NRPS-pcp] => gramicidin S + 2 a gramicidin-S synthetase + 2 H+
